MNXR196033: 3-chlorocatechol:oxygen 1,2-oxidoreductase (decyclizing)

Reaction: 3-Chloro-2-hydroxymuconic semialdehyde (MNXM1372640) = 3-chlorocatechol (MNXM2934) + O2 (MNXM735438)
Mass and charge balanced.
Compounds:
- 3-Chloro-2-hydroxymuconic semialdehyde (MNXM1372640; chebi:80409), C6H5ClO4, charge 0, SMILES O=C/C=C\C(Cl)=C(\O)C(=O)O
- 3-chlorocatechol (MNXM2934; chebi:27715), C6H5ClO2, charge 0, SMILES OC1=C(O)C(Cl)=CC=C1
- O2 (MNXM735438; chebi:15379), O2, charge 0, SMILES O=O
EC numbers: 1.13.11.39 (biphenyl-2,3-diol 1,2-dioxygenase)

The same reaction in each source database:
- KEGG R07827 (3-chlorocatechol:oxygen 1,2-oxidoreductase (decyclizing)): 3-Chlorocatechol + Oxygen <=> 3-Chloro-2-hydroxymuconic semialdehyde
